MIR6763 (Homo sapiens): relations recorded in Comparative Toxicogenomics Database

MIR6763 is affected by sodium arsenite [PMID 29207610].